Reaction: ATP (MNXM3) + choline (MNXM90) = ADP (MNXM40333)
Not balanced or not checked.
Compounds:
- ATP (MNXM3; chebi:30616), C10H12N5O13P3, charge -4, SMILES NC1=NC=NC2=C1N=CN2[C@@H]1O[C@H](COP(=O)([O-])OP(=O)([O-])OP(=O)([O-])[O-])[C@@H](O)[C@H]1O
- choline (MNXM90; chebi:15354), C5H14NO, charge 1, SMILES C[N+](C)(C)CCO
- ADP (MNXM40333; chebi:456216), C10H12N5O10P2, charge -3, SMILES NC1=NC=NC2=C1N=CN2[C@@H]1O[C@H](COP(=O)([O-])OP(=O)([O-])[O-])[C@@H](O)[C@H]1O

The same reaction in each source database:
- ModelSEED: ATP + Choline = ADP + H+

Names: choline kinase
EC numbers: 2.7.1.32 (choline kinase)
Source identifiers: ModelSEED rxn48239
MetaNetX MNXR187880
